Organism: Homo sapiens

Regulation collected from pathway and interaction resources:
1. Binding partners, no direction known: APP [HINT, InnateDB; PMID 21244100, 21832049]

Intercellular roles and location: intracellular

Target: PP2D1
Identifier: A8MPX8
Protein name: Protein phosphatase 2C-like domain-containing protein 1